Organism: Homo sapiens
Source: TCDB, family

Members (3):
- TM6SF1, TM6SF2, TMEM97

Category: Sigma2 Receptor or TMEM97 (S2R)